Organism: Homo sapiens

Complexes listed under this subunit:
- [this subunit] x2 [PDB; PDB:8eus, PDB:5hns]
- [this subunit] x2, NPC2 x2 [PDB; PDB:5kwy, PDB:6w5v]

Subunit: NPC1